Biotransformation rule bt0064: 1-Hydroxy-4-unsubstituted benzenoid -> 1,4-Dihydroxybenzenoid derivative (EAWAG-BBD)

Aerobic Likelihood: Likely
EAWAG-BBD Reaction(s):
- 2,6-Dibromophenol (Oc1c(Br)cccc1Br) + 1/2O2 => 2,6-Dibromohydroquinone (Oc1cc(Br)c(O)c(Br)c1); catalysed by chlorophenol 4-monooxygenase (EC 1.14.13.-); reference: Tomasi I, Artaud I, Bertheau Y, Mansuy D. J Bacteriol (1995) 177(2): 307-11.
- 2,6-Dichlorophenol (2,6-DCP) + NADH + H+ + O2 => 2,6-Dichlorohydroquinone (DiCH) (Oc1cc(Cl)c(O)c(Cl)c1) + NAD+ + H2O; catalysed by chlorophenol 4-monooxygenase (EC 1.14.13.-); reference: Tomasi I, Artaud I, Bertheau Y, Mansuy D. J Bacteriol (1995) 177(2): 307-11.
- 3-Hydroxybenzoate (Oc1cccc(c1)C([O-])=O) + NADH + O2 => Gentisate (Oc1ccc(O)c(c1)C([O-])=O) + NAD+ + OH-; catalysed by 3-hydroxybenzoate 6-hydroxylase (EC 1.14.13.24); reference: Poh CL, Bayly RC. J Bacteriol (1980) 143(1): 59-69.
- 2-Hydroxyphenylacetate (Oc1ccccc1CC([O-])=O) + NADH + O2 => Homogentisate (Oc1ccc(O)c(CC([O-])=O)c1) + NAD+ + OH-; catalysed by 2-hydroxyphenylacetate hydroxylase (EC 1.14.13.-); reference: Cox HH, Faber BW, Van Heiningen WN, Radhoe H, Doddema HJ, Harder W. Appl Environ Microbiol (1996) 62(4): 1471-4.
- Orcinol (Cc1cc(O)cc(O)c1) + NADH + O2 => 2,3,5-Trihydroxytoluene (Cc1cc(O)cc(O)c1O) + NAD+ + OH-; catalysed by orcinol hydroxylase (EC 1.14.13.6); reference: Chapman PJ, Ribbons DW. J Bacteriol (1976) 125(3): 975-84.
- Resorcinol (Oc1cccc(O)c1) + NADPH + O2 => 1,2,4-Benzenetriol (Oc1ccc(O)c(O)c1) + NADP+ + OH-; catalysed by phenol 2-monooxygenase (EC 1.14.13.7); reference: Chapman PJ, Ribbons DW. J Bacteriol (1976) 125(3): 975-84.
- Salicylate (Oc1ccccc1C([O-])=O) + O2 + NAD(P)H + H+ => Gentisate (Oc1ccc(O)c(c1)C([O-])=O) + H2O + NAD(P)+; catalysed by salicylate 5-hydroxylase (EC 1.14.13.-); reference: Zhou NY, Al-Dulayymi J, Baird MS, Williams PA. J Bacteriol (2002) 184(6): 1547-55.
Comments:
This rule is excluded from acting on catechols, polynuclear aromatics and mono-substituted phenols with R= -CH2CH2CH3 or -OCH2CH4.
Enzymes whose known reactions match this rule in silico (enviLink):  (EC 1.14.13.-); salicylate 5-hydroxylase (EC 1.14.13.172); salicyloyl-CoA 5-hydroxylase (EC 1.14.13.209); resorcinol 4-hydroxylase (NADPH) (EC 1.14.13.219); resorcinol 4-hydroxylase (NADH) (EC 1.14.13.220); 3-hydroxybenzoate 6-monooxygenase (EC 1.14.13.24); pentachlorophenol monooxygenase (EC 1.14.13.50); orcinol 2-monooxygenase (EC 1.14.13.6); 3-hydroxyphenylacetate 6-hydroxylase (EC 1.14.13.63); phenol 2-monooxygenase (EC 1.14.13.7); resorcinol 4-hydroxylase (FADH2) (EC 1.14.14.27).